Organism: Mus musculus
Source: CORUM
Cell line: brain
Purification: coimmunoprecipitation
Reference: PMID 7553862

Subunits (4):
- Vamp2 (vesicle-associated membrane protein 2): Vesicle-associated membrane protein 2
- Cplx1 (complexin 1): Complexin-1 
- Snap25 (synaptosomal-associated protein 25): Synaptosomal-associated protein 25
- Stx1a (syntaxin 1A (brain)): Syntaxin-1A

Complex: SNARE complex (Vamp2, Snap25, Stx1a, Cplx1)
SNARE (N-ethylmaleimide-sensitive factor attachment protein receptor) complexes are responsible for membrane fusion in the secretory pathway.
Synonyms: Complexin I complex
Functions: receptor regulator activity; vesicle fusion; synaptic vesicle transport; synaptic vesicle exocytosis; receptor binding
